Organism: Mus musculus
Source: PhosphoSitePlus regulatory sites

Modified sites with a known effect (1):
- T180 phosphorylation: GKGDVMStACGTPGY | domain Pkinase | function: enzymatic activity, induced | PMID 33417706

Protein: Camk1d (calcium/calmodulin-dependent protein kinase ID)
Protein type: EC 2.7.11.17; KINASE; Kinase, protein; Protein kinase, CAMK; Protein kinase, Ser/Thr (non-receptor)
UniProt: Q8BW96
